tryptophanyl aminopeptidase
Rhea reaction RHEA:72999

Enzyme classification: EC 3.4.11.17, tryptophanyl aminopeptidase
Equation: an N-terminal L-tryptophanyl-L-alpha-aminoacyl-[peptide] + H2O = an N-terminal L-alpha-aminoacyl-[peptide] + L-tryptophan
Participants:
- an N-terminal L-tryptophanyl-L-alpha-aminoacyl-[peptide]: GENERIC:18174; reactive part N-terminal L-tryptophanyl peptide (CHEBI:192694)
- H2O [water]: CHEBI:15377; formula H2O, charge 0; SMILES O
- an N-terminal L-alpha-aminoacyl-[peptide]: GENERIC:9780; reactive part N-terminal L-alpha-amino-acid residue (CHEBI:78597)
- L-tryptophan [L-tryptophan zwitterion]: CHEBI:57912; formula C11H12N2O2, charge 0; SMILES [NH3+][C@@H](Cc1c[nH]c2ccccc12)C(=O)[O-]
Reaction SMILES (left to right): *C(=O)[C@H](*)NC(=O)[C@@H]([NH3+])C/C1=C/NC2=C1C=CC=C2.[H]O[H]>>*C(=O)[C@H](*)[NH3+].[NH3+][C@@H](CC1=CNC2=C1C=CC=C2)C(=O)[O-]
Status: approved, chemically balanced.
Cross-references: MetaCyc 3.4.11.17-RXN
Comment: Published in: Agric. Biol. Chem. 47 (1983) 2483–2493. "Crystallization and characterization of a novel aminopeptidase from Trichosporon cutaneum." Iwayama, A., Kimura, T., Adachi, O. and Ameyama, M.

Enzymes curated in Swiss-Prot (6 proteins, 3 organisms):
- Aspergillus fumigatus (Neosartorya fumigata): cdpNPT, Cyclic dipeptide prenyltransferase (D1D8L6; physiological direction left-to-right; experimental; PMID:18635009)
- Aspergillus fumigatus (strain ATCC MYA-4609 / CBS 101355 / FGSC A1100 / Af293) (Neosartorya fumigata): ftmB, Tryprostatin B synthase ftmB (Q4WAW7; physiological direction left-to-right; experimental; PMID:18635009); CdpNPT, Cyclic dipeptide prenyltransferase (Q4WB07; physiological direction left-to-right; experimental; PMID:18635009); etpPT, 7-dimethylallyltryptophan synthase (Q4WYG3; physiological direction left-to-right; experimental; PMID:18635009); easL, Fumigaclavine A dimethylallyltransferase easL (Q4WZ67; physiological direction left-to-right; experimental; PMID:18635009)
- Aspergillus fumigatus (strain CBS 144.89 / FGSC A1163 / CEA10) (Neosartorya fumigata): hasE, 7-dimethylallyltryptophan synthase hasE (B0XWK7; physiological direction left-to-right; experimental; PMID:18635009)

Literature: PMID:18635009
